# KEGG_AMINOACYL-TRNA_BIOSYNTHESIS

Organism: Arabidopsis thaliana
Source: PlantGSEA

Aminoacyl-tRNA biosynthesis

Genes (48):
SYNC3, OVA1, pde194, HRS1, OVA5, EMB2761, AT5G38830, TWN2, emb1027, SYCO ARATH, AT1G29880, ERS, SYNC1, AT4G33760, ATKRS-1, NS1, AT3G62120, OVA4, AT3G02760, AT3G04600, AT1G09620, AT1G29870, EMB2247, AT1G72550, GATB,
OVA9, AT5G26710, OVA2, EMB2369, AT4G39280, AT5G27470, AT3G58140, AT1G17960, AT4G26870, EMB1030, AT4G13780, AT1G66530, AT4G31180, AT2G33840, EMB2768, OVA6, AT4G10320, SRS, AT3G56300, NS2, ALATS, EDD1, AT5G26830

Collection: other
